# hsa-miR-24-1-5p

Organism: Mus musculus
Source: miRTarBase
Content: experimentally tested microRNA to target interactions; genes are those of the organism named

Weak evidence from HITS-CLIP聽, PMID 24038734 (1):
- Ddit4 (DNA-damage-inducible transcript 4)
